Possible Homo sapiens genes, matched automatically to the figure's text: VEGFA, VEGFB, VEGFC, VEGFD, PGF, KDR, IGKV2-26, ABCC3, TEK, ANGPT2, VPS51

Caption: Promotion of new capillary formation by integrins during wound healing. Vascular endothelial growth factor (VEGF) induces a 5- to 7-fold increase in the protein expression of two collagen receptors, α1β1 and α2β1 integrins, on the surface of dermal microvascular endothelial cells (ECs) through the induction of mRNAs encoding α1 and α2 integrins subunits. α5 integrin localizes to cell junctions and participates in the angiopoietin (Ang)/Tie2 signaling pathway to maintain vascular homeostasis. αvβ3 integrin synergizes with VEGF to activate angiogenesis in ECs through VEGFR-2 phosphorylation. α6β1 integrin appears to promote platelet pro-mediated angiogenesis associated with endothelial colony forming cells (ECFCs). VEGF-A can induce endothelial and cancer cell migration by directly binding α9β1 integrin. By Figdraw
Paper: Integrins regulation of wound healing processes: insights for chronic skin wound therapeutics. Dong Yu, et al. Front Cell Infect Microbiol. 2024;14(NA). PMC10949986, F2
Pathway figure: Promotion of new capillary formation by integrins during wound healing
